MNXR177319: RXN-8792.c

Reaction: chlorophyllide a + ATP + H2O = ADP + 3-Vinylbacteriochlorophyllide a + phosphate
Not balanced or not checked.
Compounds:
- chlorophyllide a (MNXM1108183; chebi:16900), C35H34MgN4O5, charge 0, SMILES C=CC1=C2C=C3C(C)=C(CC)C4=[N+]3[Mg-2]35N2C(=C1C)C=C1[C@@H](C)[C@H](CCC(=O)O)C(=[N+]13)C1=C2C(=C(C)C(=C4)N25)C(=O)[C@@H]1C(=O)OC
- ATP (MNXM3; chebi:30616), C10H12N5O13P3, charge -4, SMILES NC1=NC=NC2=C1N=CN2[C@@H]1O[C@H](COP(=O)([O-])OP(=O)([O-])OP(=O)([O-])[O-])[C@@H](O)[C@H]1O
- H2O (WATER; mnx:WATER), H2O, charge 0, SMILES [H]O[H]
- ADP (MNXM40333; chebi:456216), C10H12N5O10P2, charge -3, SMILES NC1=NC=NC2=C1N=CN2[C@@H]1O[C@H](COP(=O)([O-])OP(=O)([O-])[O-])[C@@H](O)[C@H]1O
- 3-Vinylbacteriochlorophyllide a (MNXM725997; keggC:C18152), C35H36MgN4O5, charge 0, SMILES C=CC1=C2/C=C3\N=C(/C=C4/C(C)=C5C(=O)[C@H](C(=O)OC)C6=C5N4[Mg]N2C(=C1C)/C=C1\N=C6[C@@H](CCC(=O)O)[C@@H]1C)C(CC)C3C
- phosphate (MNXM9; chebi:43474), HO4P, charge -2, SMILES [H]OP(=O)([O-])[O-]

The same reaction in each source database:
- ModelSEED rxn25155 (RXN-8792.c): H2O + ATP + H+ + Chlorophyllide = ADP + Phosphate + 3-Vinylbacteriochlorophyllide a
